Organism: Homo sapiens

Regulation collected from pathway and interaction resources:
NTN1 (Netrin-1) activates [this gene product] [CellChatDB, CellPhoneDB, CellTalkDB, EMBRACE, Fantom5, HPMR, HPRD, ICELLNET, Ramilowski2015, SIGNOR, STRING, Wang, connectomeDB2020, iTALK; PMID 10399920, 12810718, 22685302, 1]
CREB1 (Cyclic AMP-responsive element-binding protein 1) activates [this gene product] [SPIKE; PMID 20864035]
DAPK1 (Death-associated protein kinase 1) acts on [this gene product] [HPRD, PhosphoPoint; PMID 15729359]
FLRT1 (Leucine-rich repeat transmembrane protein FLRT1) acts on [this gene product] [CellChatDB; PMID 27091502]
FLRT2 (Leucine-rich repeat transmembrane protein FLRT2) acts on [this gene product] [CellChatDB; PMID 27091502]
FLRT3 (Leucine-rich repeat transmembrane protein FLRT3) acts on [this gene product] [CellChatDB; PMID 27091502]
GPC3 (Glypican-3) acts on [this gene product] [Cellinker; PMID 32589946]
Signalling regulators without a cited paper, each activates [this gene product]: SRC [Reactome, Wang]
AR (Androgen receptor) regulates transcription of [this gene product] [HTRIdb; PMID 20610535]
FOXP3 (Forkhead box protein P3) regulates transcription of [this gene product] [HTRIdb; PMID 20554955]

Intercellular roles and location: adhesion, cell adhesion, cell surface, extracellular, intracellular, plasma membrane, plasma membrane transmembrane, receptor, transmembrane, transmembrane predicted

Target: UNC5C
Identifier: O95185
Protein name: Netrin receptor UNC5C